Relations of Homo sapiens MAN2C1 in Recon X, through Pathway Commons
The pairs below are inferred automatically from reactions and complexes. Any citations are for those, not for the pair itself.

MAN2C1 catalyses a step that precedes the step catalysed by AACS [PMID 7061426, 7150652, 8717435, 16906315]; HK1; HK2; HK3; HKDC1; OTC [PMID 7061426, 7150652, 8717435, 16906315]; SLC2A1 [PMID 1701966, 2182619, 3103217, 3399500, 3839598, 7926364 and 4 more]; SLC2A2 [PMID 1701966, 2182619, 3103217, 3399500, 3839598, 7926364 and 4 more]; SLC2A3 [PMID 1701966, 2182619, 3103217, 3399500, 3839598, 7926364 and 4 more]; SLC5A9 [PMID 12748858, 15607332].
MAN2C1 controls production of D-mannose; alpha-D-Manp-(1->4)-beta-D-GlcpNAc.